(2R)-hydroxypentanoate + FAD + H(+) = 2-oxopentanoate + FADH2
Rhea reaction RHEA:82487

Left side:
- (2R)-hydroxypentanoate: CHEBI:232385; formula C5H9O3, charge -1; SMILES CCC[C@@H](O)C(=O)[O-]
- FAD [FAD(3−)]: CHEBI:57692; formula C27H30N9O15P2, charge -3; SMILES Cc1cc2nc3c(=O)[n-]c(=O)nc-3n(C[C@H](O)[C@H](O)[C@H](O)COP(=O)([O-])OP(=O)([O-])OC[C@H]3O[C@@H](n4cnc5c(N)ncnc54)[C@H](O)[C@@H]3O)c2cc1C
- H(+) [hydron]: CHEBI:15378; formula H, charge 1; SMILES [H+]
Right side:
- 2-oxopentanoate: CHEBI:28644; formula C5H7O3, charge -1; SMILES CCCC(=O)C(=O)[O-]
- FADH2 [FADH2(2−)]: CHEBI:58307; formula C27H33N9O15P2, charge -2; SMILES Cc1cc2c(cc1C)N(C[C@H](O)[C@H](O)[C@H](O)COP(=O)([O-])OP(=O)([O-])OC[C@H]1O[C@@H](n3cnc4c(N)ncnc43)[C@H](O)[C@@H]1O)c1[nH]c(=O)[nH]c(=O)c1N2
Reaction SMILES (left to right): CCC[C@@H](O)C(=O)[O-].CC1=CC2=C(C=C1C)N(C[C@H](O)[C@H](O)[C@H](O)COP(=O)([O-])OP(=O)([O-])OC[C@H]1O[C@@H](N3C=NC4=C3N=CN=C4N)[C@H](O)[C@@H]1O)C1=NC(=O)[N-]C(=O)C1=N2.[H+]>>CCCC(=O)C(=O)[O-].CC1=CC2=C(C=C1C)N(C[C@H](O)[C@H](O)[C@H](O)COP(=O)([O-])OP(=O)([O-])OC[C@H]1O[C@@H](N3C=NC4=C3N=CN=C4N)[C@H](O)[C@@H]1O)C1=C(N2)C(=O)NC(=O)N1
Status: approved, chemically balanced.
Gene Ontology function: GO:0140174 (2R)-2-hydroxycarboxylate dehydrogenase activity
Specific form of: a (2R)-2-hydroxycarboxylate + FAD + H(+) = a 2-oxocarboxylate + FADH2 (RHEA:82511)

Enzymes curated in Swiss-Prot (3 proteins, 3 organisms):
- Mus musculus (Mouse): Ldhd, D-lactate dehydrogenase, mitochondrial (Q7TNG8; physiological direction left-to-right; experimental; PMID:37863926)
- Danio rerio (Zebrafish) (Brachydanio rerio): ldhd, D-lactate dehydrogenase, mitochondrial (F1QXM5; physiological direction left-to-right; by similarity)
- Homo sapiens (Human): LDHD, D-lactate dehydrogenase, mitochondrial (Q86WU2; physiological direction left-to-right; by similarity)

Literature: PMID:37863926
